Taurine and hypotaurine metabolism

ModelSEED model template for fungi. Each reaction is followed by the functional roles that bring it into a model.

H+ + L-Cysteate <=> CO2 + Taurine (rxn01231; conditional)
H2O + NAD + Hypotaurine <=> NADH + H+ + Taurine (rxn01230; conditional)
O2 + Cysteamine <=> H+ + Hypotaurine (rxn01785; conditional)
  requires: cysteamine dioxygenase (EC 1.13.11.19)
2 Cytochrome c3+ + Isethionate <=> 2 Cytochrome c2+ + Sulfoacetaldehyde (rxn04790; gapfilling)
Phosphate + Sulfoacetaldehyde <=> Sulfite + Acetylphosphate (rxn03923; conditional)
2-Oxoglutarate + Taurine <=> L-Glutamate + Sulfoacetaldehyde (rxn01233; conditional)
H2O + NAD + Sulfoacetaldehyde <=> NADH + 2 H+ + Sulfoacetate (rxn04789; conditional)
H2O + 2 Cytochrome c3+ + Taurine <=> NH3 + 2 Cytochrome c2+ + Sulfoacetaldehyde (rxn01234; conditional)
Pyruvate + Taurine <=> L-Alanine + Sulfoacetaldehyde (rxn03924; conditional)
ATP + Taurocyamine <=> ADP + H+ + N-Phosphotaurocyamine (rxn02685; conditional)
O2 + 2-Oxoglutarate + Taurine => CO2 + Succinate + Sulfite + Aminoacetaldehyde (rxn03630; conditional)
  requires: Alpha-ketoglutarate-dependent taurine dioxygenase (EC 1.14.11.17)
Taurine + (5-L-Glutamyl)-peptide <=> 5-Glutamyl-taurine + Peptide (rxn06025; conditional)
L-Arginine + Taurine <=> Ornithine + Taurocyamine (rxn14301; conditional)